Reactions of EC class 1.2.99 outside named pathways (BKMS-react)

1. An aldehyde + acceptor + H2O = a carboxylate + reduced acceptor
   enzyme: carboxylate reductase (EC 1.2.99.6); aldehyde dehydrogenase (FAD-independent) (EC 1.2.99.7)
   note: natural substrates, generic
   ids: KEGG R00544; MetaCyc 1.2.99.7-RXN,CARBOXYLATE-REDUCTASE-RXN; BRENDA BR1153
2. 4,4'-diapolycopen-4-al + H2O + acceptor = 4,4'-diapolycopen-4-oate + reduced acceptor
   enzyme: 4,4'-diapolycopenoate synthase (EC 1.2.99.10)
   note: natural substrates, generic, polymer
   ids: MetaCyc RXN-18993; BRENDA BR52234
3. Aldehyde + Acceptor + H2O <=> Fatty acid + Reduced acceptor
   enzyme: carboxylate reductase (EC 1.2.99.6); aldehyde dehydrogenase (FAD-independent) (EC 1.2.99.7)
   note: general reaction; natural substrates
   ids: KEGG R00638